NAD salvage pathway IV (from nicotinamide riboside)

Organism: Saccharomyces cerevisiae S288C
Source: YeastCyc 27.5

Reaction steps:
1. 1-(β-D ribofuranosyl)nicotinamide + ATP => H+ + β-nicotinamide D-ribonucleotide + ADP (EC 2.7.1.22; RIBOSYLNICOTINAMIDE-KINASE-RXN)
   enzyme: nicotinamide riboside kinase, encoded by NRK1 (YNL129W); evidence: experimental, PMID 15137942
2. H+ + β-nicotinamide D-ribonucleotide + ATP => NAD+ + diphosphate (EC 2.7.7.1; 2.7.7.1-RXN)
   enzyme: nicotinamide-nucleotide adenylyltransferase, encoded by POF1 (YCL047C)
   enzyme: nicotinamide mononucleotide adenylyltransferase, encoded by NMA2 (YGR010W); evidence: experimental, PMID 11884393
   enzyme: nicotinamide mononucleotide adenylyltransferase, encoded by NMA1 (YLR328W); Km ATP 110 µM, β-nicotinamide D-ribonucleotide 0.00019 µM; evidence: experimental, PMID 10428462

Genes (4): NRK1, POF1, NMA2, NMA1

Identifier: PWY3O-4106
Synonyms: nicotinamide riboside salvage pathway; nicotinamide adenine dinucleotide salvage
Pathway class: NAD Biosynthesis
Evidence: experimental
References: PMID 15137942, 17914902

Summary:
Nicotinamide adenine dinucleotide (NAD) is an essential cofactor for cellular redox reactions and energy metabolism. NAD also has been shown to be an important substrate in a variety of biological processes, including transcriptional regulation, DNA repair, calcium-dependent signaling pathways, calorie-restriction-mediated life-span extension and age-associated diseases [PMID 12736687, 12648681]. NAD appears to affect these processes by regulating the Sir2p family of NAD-dependent deacetylases (Sirtuins) [PMID 12648681]. 

There are a number of pathways for NAD biosynthesis. In yeast and most other organisms, the two major pathways are de novo synthesis of NAD (the de novo pathway) and regeneration of NAD from its nicotinamide degradation products (the NAD salvage pathway) [PMID 12972620, 12648681]. NAD is synthesized de novo from tryptophan via kynurenine [PMID 12972620]. In this pathway tryptophan is converted to nicotinic acid mononucleotide (NAMN) in 6 enzymatic steps (catalyzed by Bna1-2p, and Bna4-7p) and one non-enzymatic step [PMID 12972620]. At NAMN the de novo pathway converges with the NAD salvage pathway and the last two steps to NAD are shared [PMID 12972620, 12648681]. In the yeast NAD salvage pathway, the vitamin precursors nicotinamide and nicotinic acid are converted to NAMN, the point of convergence with the de novo pathway [PMID 12648681]. The steps from nicotinic acid to NAD were elucidated by Preiss and Handler and are sometimes referred to as the Preiss-Handler pathway [PMID 13416279, 13563526]. Yeast can also import extracellular nicotinic acid into the cell by the permease Tna1p and then convert it into NAD via the Preiss-Handler pathway [PMID 12648681].

There are four additional pathways for synthesizing NAD in yeast: two salvage pathways from the vitamin precursor nicotinamide riboside (NR) and two salvage pathways from nicotinic acid riboside (NaR) [PMID 15137942, 17482543, 17914902]. Three of these salvage pathways converge first with the NAD salvage pathway and then with the de novo pathway, while the fourth, the NR salvage pathway I, is independent of both of these pathways. In the NR salvage pathway I, NR is phosphorylated to nicotinamide mononucleotide by the kinase Nrk1p, and then adenylated to NAD by Nma1p or Nma2p [PMID 15137942]. Bacteria such as Haemophilus influenza that lack the enzymes of the de novo and Preiss-Handler pathway can synthesize NAD from NR and nicotinamide mononucleotide as well [PMID 15137942]. Humans also appear to have this NR salvage pathway [PMID 15137942]. Yeast have a second NR salvage pathway (NR salvage pathway II) that is independent of Nrk1p; in NR salvage pathway II NR is split into a ribosyl product and nicotinamide, which is subsequently converted to NAD via enzymes of the NAD salvage pathway and de novo pathway [PMID 17482543]. The initial steps in the two NaR salvage pathways are similar to those of the NR salvage pathways and are catalyzed by the same enzymes; Nrk1p catalyzes the first step in the NR and NaR salvage pathways I and Urh1p and Pnp1p catalyze the first steps of the NR and NaR salvage pathways II [PMID 17914902].
